Reaction: tryprostatin B + a reduced flavin + O2 = demethoxyfumitremorgin C + an oxidized flavin + 2 H2O
Not balanced or not checked.
Compounds:
- tryprostatin B (MNXM1100309; chebi:72760), C21H25N3O2, charge 0, SMILES CC(C)=CCC1=C(C[C@@H]2NC(=O)[C@@H]3CCCN3C2=O)C2=C(C=CC=C2)N1
- a reduced flavin (MNXM728238; chebi:62787), C12H11N4O2*, charge 0, SMILES [*]N1C2=CC(C)=C(C)C=C2NC2=C1NC(=O)NC2=O
- O2 (MNXM735438; chebi:15379), O2, charge 0, SMILES O=O
- demethoxyfumitremorgin C (MNXM1100610; chebi:72767), C21H23N3O2, charge 0, SMILES CC(C)=C[C@H]1C2=C(C[C@H]3C(=O)N4CCC[C@H]4C(=O)N13)C1=C(C=CC=C1)N2
- an oxidized flavin (MNXM729100; chebi:60531), C12H8N4O2*, charge -1, SMILES [*]N1C2=CC(C)=C(C)C=C2N=C2C(=O)[N-]C(=O)N=C21
- H2O (WATER; mnx:WATER), H2O, charge 0, SMILES [H]O[H]

The same reaction in each source database:
- MetaCyc: tryprostatin B + a reduced [NADPH-hemoprotein reductase] + dioxygen => demethoxyfumitremorgin C + an oxidized [NADPH-hemoprotein reductase] + 2 H2O

Names: fumitremorgin C synthase
EC numbers: 1.14.19.71 (fumitremorgin C synthase)
Source identifiers: MetaCyc RXN-14416
MetaNetX MNXR118675
